# diguanylate cyclase (PA2870)

Organism: Pseudomonas aeruginosa PAO1
Location: Cytoplasmic Membrane
Specific function: diguanylate cyclase activity

## Gene Ontology
Function: diguanylate cyclase activity